vesicle-fusing ATPase
KEGG ortholog K06027
Symbol: NSF, SEC18
EC: 3.6.4.6

[Pathways]
Autophagy - yeast (map04138)
Synaptic vesicle cycle (map04721)
GABAergic synapse (map04727)
Vasopressin-regulated water reabsorption (map04962)

[Diseases]
Early infantile epileptic encephalopathy (H00606)

[Functional classification]
KEGG Orthology (KO) > Brite Hierarchies > Protein families: genetic information processing > Membrane trafficking
Enzymes > 3. Hydrolases > 3.6  Acting on acid anhydrides > 3.6.4  Acting on acid anhydrides to facilitate cellular and subcellular movement > 3.6.4.6  vesicle-fusing ATPase
Membrane trafficking > SNARE > SNARE associated proteins > Others

[Genes in model organisms]
Homo sapiens (human): NSF
Mus musculus (house mouse): Nsf
Drosophila melanogaster (fruit fly): comt, CG31495, Nsf2
Caenorhabditis elegans (nematode): nsf-1
Saccharomyces cerevisiae (budding yeast): SEC18
Arabidopsis thaliana (thale cress): NSF
Rattus norvegicus (rat): Nsf
Danio rerio (zebrafish): nsfa, nsfb
Schizosaccharomyces pombe (fission yeast): sec18
Oryza sativa japonica (Japanese rice): NSF

[Cross-references]
COG: COG0464
TC: 1.F.1.1

[References]
Tolar LA and Pallanck L. NSF function in neurotransmitter release involves rearrangement of the SNARE complex downstream of synaptic vesicle docking. J Neurosci 18:10250-6 (1998) PMID:9852562
Haas A and Wickner W. Homotypic vacuole fusion requires Sec17p (yeast alpha-SNAP) and Sec18p (yeast NSF). EMBO J 15:3296-305 (1996) PMID:8670830
